Enzyme: PKG
Species: Rattus norvegicus
Database: iPTMnet
Note: the organism is that of the substrates

Substrates (phosphorylation sites) (1):
- Gria2 (glutamate ionotropic receptor AMPA type subunit 2): S717 (UniProt); PMID 8848293
